Prostanoid receptors
Organism: Homo sapiens
Source: GPCRdb, subfamily

Members (9):
PTGDR, PTGDR2, PTGER1, PTGER2, PTGER3, PTGER4, PTGFR, PTGIR, TBXA2R